Reaction: H2O + Pro-Pro <-> 2 L-Proline (SABIO-RK)
MetaNetX Reaction: MNXR130377

Lactococcus lactis: Xaa-Pro dipeptidase (EC 3.4.13.9), pepQ (A8WBX8). Source: Characterization of recombinant prolidase from Lactococcus lactis- changes in substrate specificity by metal cations, and allosteric behavior of the peptidase (PMID 18070105).
  H2O + Pro-Pro => L-Proline; cofactor Mn2+; recombinant; pH 6.5, 50 °C; concentration(Mn2+) 0.001 M, concentration(Pro-Pro) 0.002 M, kcat 1.983 s^-1